Pathway figure: TNS1 and TNS4 in Wnt and YAP signaling pathways
Paper: Tensins in Cancer: Integration of Their Domain Functions, Context-Dependent Regulation and Biomarker Potential. Junyi Zheng, et al. Biology (Basel). 2025 Aug;14(8). PMC12383349, F5
Text mining of the figure suggests these Homo sapiens genes: APC, TNS1, CTNNB1, TNS4, RHOA

Caption: Roles of TNS1 and TNS4 in Wnt and YAP signaling pathways. (A) Schematic of crosstalk between Wnt and YAP signaling pathways, “p” refers to phosphorylation of β-catenin, the blue arrow indicates the switch between phosphorylated and unphosphorylated state, black dashed arrows indicate the translocation of proteins; (B) regulation of Wnt signaling by TNS4 and YAP signaling by TNS1; Abbreviations: low-density lipoprotein receptor–related protein (LPR), Frizzled (FZD), adenomatous polyposis coli (APC), axis inhibition protein 1 (AXIN), casein kinase 1 alpha (CK1α), glycogen synthase kinase 3 beta (GSK3β), lymphoid enhancer-binding factor (LEF), T cell factor (TCF), yes-associated protein (YAP)
